Compound: 3'-Amino-3'-deoxy-AMP
KEGG compound C07026

## Properties
* Formula: C10H15N6O6P
* Exact mass: 346.0791
* Mol weight: 346.24

## Reactions
* 3'-Keto-3'-deoxy-AMP <=> 3'-Amino-3'-deoxy-AMP (R05670, EC 2.-.-.-)
* 3'-Amino-3'-deoxy-AMP + L-Tyrosine <=> N6,N6,O-Tridemethylpuromycin-5'-phosphate (R05671)

## Pathways
* Biosynthesis of various antibiotics (map00998)
* Metabolic pathways (map01100)
* Biosynthesis of secondary metabolites (map01110)

## Modules
* Puromycin biosynthesis, ATP => puromycin (M00889)

## Cross-references
* PubChem: 9238
* ChEBI: 27488
* PDB-CCD: 8AN[PDBj]
* NIKKAJI: J1.219.758F
